# Bentazone-sodium
KEGG compound C18594

Properties:
Formula: C10H11N2O3S. Na
Exact mass: 262.0388
Mol weight: 262.26

Classification:
Pesticides > Pesticides > Herbicides > Others

Cross-references:
CAS: 50723-80-3
PubChem: 124489268
